An enzyme

Reaction
* 3-aminobutanoyl-CoA + 2-oxoglutarate = acetoacetyl-CoA + L-glutamate

Reactions in KEGG
* 3-Aminobutanoyl-CoA + 2-Oxoglutarate <=> Acetoacetyl-CoA + L-Glutamate (R11607)

Substrates
* 3-aminobutanoyl-CoA; 2-oxoglutarate

Products
* acetoacetyl-CoA; L-glutamate

Name of this enzyme: 3-aminobutanoyl-CoA transaminase
EC 2.6.1.111
Class: Transferases > Transferring nitrogenous groups > Transaminases
Systematic name: 3-aminobutanoyl-CoA:2-oxoglutarate aminotransferase
Also called: kat (gene name); acyl-CoA beta-transaminase

Comment
* The enzyme, found in bacteria, is part of a L-lysine degradation pathway. The enzyme is also active with other beta-amino compounds such as 3-amino-5-methylhexanoyl-CoA and 3-amino-3-phenylpropanoyl-CoA.

Orthologs
* 3-aminobutanoyl-CoA transaminase (kat, K21585)

History
* EC 2.6.1.111 created 2017

References
* Perret A et al. A novel acyl-CoA beta-transaminase characterized from a metagenome. PLoS One 6:e22918 (2011) PMID:21826218
